Automatic matches of the figure's words to Homo sapiens gene names (unchecked): KL, BCL2, ID1, RELB

Caption: an overview of virus-deregulated NF-κB signaling pathway in oncogenesis. Viral products target different components of NF-κB cascade in order to induce dimers activation (p65,p50 and p52,RELB; other dimers are not shown), driving the transcription of NF-κB target genes following the nuclear translocation. The stimulated genes products can be involved in inflammation, cell growth and cell survival, angiogenesis, metastasis, ect. On the other hand, the NF-κB may lead to production of the factors which negatively regulate the cascade such as IκBα. However, virus might be able to overcome it. For example, KSHV encodes mir-K1 mir-k12–1 to suppress IκBα. Infm/Cyto; inflammation/cytokine, Gth/Serv/Prol/Imotz; growth/survival/proliferation/immortalization
Paper: The interplay between EBV and KSHV viral products and NF-κB pathway in oncogenesis. J. Charostad, et al. Infect Agent Cancer. 2020;15:62. PMC7559203, F1
Pathway figure: an overview of virus-deregulated NFKB signaling pathway in oncogenesis
